MAP2: innate immunity interactions
Curated in InnateDB. Organism: Homo sapiens.

APP interacts with MAP2 (physical association). protein array, PMID 21832049
EGR1 interacts with MAP2 (physical association; MAP2 dna). chromatin immunoprecipitation assay, prostate cancer cell line, PMID 19032775